SynGO synapse annotation of Mpp1
GO-CAM causal activity model. Organism: Rattus norvegicus.
Rationale: Western blots showed p55 (MPP1) was enriched in synaptic subcellular fractions and enriched in synaptic membranes and PSD fractions (figure 6). "r-p55 protein was localized both in soma and dendrites in neuronal cells. Immunocytochemical staining of cultured neurons clearly showed punctate distribution of the protein in neurons. The p55 puncta were partly co-localized with PSD-95, a postsynaptic marker (Fig. 7), and juxtaposed to those of synaptophysin, a presynaptic marker. These results suggested postsynaptic localization of r-p55 protein.". Experimental description: "The cerebral cortex of embryonic day 18 or 19 rats (Wistar) was mechanically dissociated and plated onto glass slides coated with polyethylenimine" "We cloned from rat brain a gene that encodes r-p55 protein (GenBankk Accession No. AB098073)". MPP1/p55 sequence is detailed in Figure 10. antibody: "anti-human p55 and anti-Homer antibodies were from Santa Cruz Biotechnology Inc. (Santa Cruz, CA)"
Gene products: Mpp1

Annotated activities:
1. activity of Mpp1 [PMID 15857683]
   occurs in: postsynapse (part of cerebral cortex) [PMID 15857683]